FNBP1L-TJP1 complex
Canis lupus familiaris, CORUM

Synonyms: TOCA-1- ZO1 complex
Functions: regulation of bicellular tight junction assembly
Purification: coimmunoprecipitation
Reference: PMID 26063734

Subunits (2):
- FNBP1L (formin binding protein 1 like): Formin binding protein 1 like
- TJP1 (tight junction protein 1): Tight junction protein ZO-1
